Trim67 (MGI:MGI:3045323)
Organism: Mus musculus
Type: Gene Ontology causal activity model

Annotated activities:
- Trim67 acts causally upstream of or within positive regulation of ubiquitin-dependent protein catabolic process [PMID 22337885]
- Trim67 acts causally upstream of or within positive regulation of neuron projection development [PMID 22337885]
- Trim67 acts causally upstream of or within negative regulation of Ras protein signal transduction [PMID 22337885]
- Trim67 has protein binding; input Plppr4 [PMID 22337885]
- Trim67 has protein binding; input Prkcsh [PMID 22337885]
- Trim67 has protein binding; input Plppr3 [PMID 22337885]
Other statements:
- Trim67 (located in cytoplasm) [PMID 22337885]